Reaction class: Z-Z:*-C1a:C1a+C1b-C1a+C1b
KEGG reaction class RC01212 (atom-type changes at the reaction centre, the different atoms and the matched atoms)

Substrate-product pairs
* L-Selenomethionine / Se-Methylselenomethionine

Reactions
* S-Adenosyl-L-methionine + L-Selenomethionine <=> S-Adenosyl-L-homocysteine + Se-Methylselenomethionine (R04772)

Pathways
* Selenocompound metabolism (rn00450)
* Metabolic pathways (rn01100)

Orthologs
* methionine S-methyltransferase [EC:2.1.1.12] (K08247)
